Organism: Pseudomonas aeruginosa PAO1
Location: Cytoplasmic
General function: pteridine-containing compound biosynthetic process, molybdopterin cofactor metabolic process, cofactor biosynthetic process, Mo-molybdopterin cofactor biosynthetic process
Specific function: 4 iron, 4 sulfur cluster binding, catalytic activity, metal ion binding, iron-sulfur cluster binding

Protein: molybdopterin biosynthetic protein A1 molybdenum cofactor biosynthetic protein A (moaA1, PA3870)